MNXR207242: reaction in the MetaNetX namespace

Reaction: hydrogencarbonate [side 1] + S-Glutathionyl-Ethacrynic-Acid [side 1] + tauroursodeoxycholate [side 2] = hydrogencarbonate [side 2] + S-Glutathionyl-Ethacrynic-Acid [side 2] + tauroursodeoxycholate [side 1]
Mass and charge balanced. Transport between compartments.

The same reaction in each source database:
- VMH r2180: Bicarbonate [cytosol] + tauroursodeoxycholate [extracellular] + S-Glutathionyl-Ethacrynic-Acid [cytosol] => Bicarbonate [extracellular] + tauroursodeoxycholate [cytosol] + S-Glutathionyl-Ethacrynic-Acid [extracellular]
